*Valine, leucine, and isoleucine degradation in Trypanosoma cruzi Dm28c
Subsystem of iIS312_Trypomastigote, a genome-scale metabolic model of Trypanosoma cruzi Dm28c. It holds 7 reactions and 8 genes.

reaction | equation | compartment | EC | gene rule | PMID
Acetyl-CoA C-acyltransferase | 2-Methyl-3-acetoacetyl-CoA + Coenzyme A => Acetyl-CoA + Propanoyl-CoA | mitochondria | 2.3.1.9, 2.3.1.16 | TCDM_04889 or TCDM_08701 | -
3-methyl-2-oxobutanoate dehydrogenase (2-methylpropanoyl-transferring). | 4-Methyl-2-oxopentanoate + H+ + Lipoamide C8H15NOS2 => S 3 Methylbutanoyl dihydrolipoamide + CO2 | mitochondria | - | TCDM_03721 and TCDM_04186 | - Closed in the default model.
S-(3-Methylbutanoyl)-dihydrolipoamide | S 3 Methylbutanoyl dihydrolipoamide + Coenzyme A => Dihydrolipoamide C8H17NOS2 + Isovaleryl-CoA | mitochondria | - | TCDM_07278 | - Closed in the default model.
Isovaleryl-coa dehydrogenase | Flavin adenine dinucleotide oxidized + Isovaleryl-CoA => 3-Methylbut-2-enoyl-CoA + Flavin adenine dinucleotide reduced | mitochondria | 1.3.99.10, 1.3.8.7, 1.3.8.4 | TCDM_08009 | -
Methylcrotonoyl-CoA carboxylase, mitochondrial | 3-Methylbut-2-enoyl-CoA + ATP C10H12N5O13P3 + Bicarbonate => 3-Methylglutaconyl-CoA + ADP C10H12N5O10P2 + H+ + Phosphate | mitochondria | 6.4.1.4 | TCDM_00642 | - Closed in the default model.
3-hydroxyisobutyryl-CoA hydrolase | H2O + S 3 Hydroxyisobutyryl CoA C25H38N7O18P3S => 3-Hydroxy-2-methylpropanoate + Coenzyme A + 2 H+ | mitochondria | - | TCDM_02731 | -
Methylglutaconyl-CoA hydratase | 3-Methylglutaconyl-CoA + H2O <=> Hydroxymethylglutaryl CoA | cytosol | 4.2.1.18 | - | -

Genes: TCDM_04889, TCDM_08701, TCDM_03721, TCDM_04186, TCDM_08009, TCDM_00642, TCDM_02731, TCDM_07278